Rnf17 (MGI:MGI:1353419)
GO-CAM causal activity model. Organism: Mus musculus.

Annotated activities:
- Rnf17 has identical protein binding; input Rnf17 [physical interaction: PMID 16093322]
- Rnf17 acts causally upstream of or within spermatid development [mutant phenotype: PMID 16093322]
Other statements:
- Rnf17 (located in cytoplasm) [direct assay: PMID 16093322]